4-(5-benzo(1,3)dioxol-5-yl-4-pyridin-2-yl-1H-imidazol-2-yl)benzamide (part 75 of 119)
Homo sapiens, Comparative Toxicogenomics Database, MeSH C459179

- [NOG protein co-treated with entinostat co-treated with dorsomorphin co-treated with 4-(5-benzo(1,3)dioxol-5-yl-4-pyridin-2-yl-1H-imidazol-2-yl)benzamide] results in increased expression of NRK mRNA (PMID 27188386)
- [NOG protein co-treated with entinostat co-treated with dorsomorphin co-treated with 4-(5-benzo(1,3)dioxol-5-yl-4-pyridin-2-yl-1H-imidazol-2-yl)benzamide] results in increased expression of NRP1 mRNA (PMID 27188386)
- [NOG protein co-treated with entinostat co-treated with dorsomorphin co-treated with 4-(5-benzo(1,3)dioxol-5-yl-4-pyridin-2-yl-1H-imidazol-2-yl)benzamide] results in increased expression of NRP2 mRNA (PMID 27188386)
- [NOG protein co-treated with entinostat co-treated with dorsomorphin co-treated with 4-(5-benzo(1,3)dioxol-5-yl-4-pyridin-2-yl-1H-imidazol-2-yl)benzamide] results in increased expression of NTF4 mRNA (PMID 27188386)
- [NOG protein co-treated with entinostat co-treated with dorsomorphin co-treated with 4-(5-benzo(1,3)dioxol-5-yl-4-pyridin-2-yl-1H-imidazol-2-yl)benzamide] results in increased expression of NWD2 mRNA (PMID 27188386)
- [NOG protein co-treated with entinostat co-treated with dorsomorphin co-treated with 4-(5-benzo(1,3)dioxol-5-yl-4-pyridin-2-yl-1H-imidazol-2-yl)benzamide] results in increased expression of OAT mRNA (PMID 27188386)
- [NOG protein co-treated with entinostat co-treated with dorsomorphin co-treated with 4-(5-benzo(1,3)dioxol-5-yl-4-pyridin-2-yl-1H-imidazol-2-yl)benzamide] results in increased expression of ODAD3 mRNA (PMID 27188386)
- [NOG protein co-treated with entinostat co-treated with dorsomorphin co-treated with 4-(5-benzo(1,3)dioxol-5-yl-4-pyridin-2-yl-1H-imidazol-2-yl)benzamide] results in increased expression of OGDHL mRNA (PMID 27188386)
- [NOG protein co-treated with entinostat co-treated with dorsomorphin co-treated with 4-(5-benzo(1,3)dioxol-5-yl-4-pyridin-2-yl-1H-imidazol-2-yl)benzamide] results in increased expression of OLFM1 mRNA (PMID 27188386)
- [NOG protein co-treated with entinostat co-treated with dorsomorphin co-treated with 4-(5-benzo(1,3)dioxol-5-yl-4-pyridin-2-yl-1H-imidazol-2-yl)benzamide] results in increased expression of OLFM3 mRNA (PMID 27188386)
- [NOG protein co-treated with entinostat co-treated with dorsomorphin co-treated with 4-(5-benzo(1,3)dioxol-5-yl-4-pyridin-2-yl-1H-imidazol-2-yl)benzamide] results in increased expression of OLFML2A mRNA (PMID 27188386)
- [NOG protein co-treated with entinostat co-treated with dorsomorphin co-treated with 4-(5-benzo(1,3)dioxol-5-yl-4-pyridin-2-yl-1H-imidazol-2-yl)benzamide] results in increased expression of OLFML3 mRNA (PMID 27188386)
- [NOG protein co-treated with entinostat co-treated with dorsomorphin co-treated with 4-(5-benzo(1,3)dioxol-5-yl-4-pyridin-2-yl-1H-imidazol-2-yl)benzamide] results in increased expression of OLIG3 mRNA (PMID 27188386)
- [NOG protein co-treated with entinostat co-treated with dorsomorphin co-treated with 4-(5-benzo(1,3)dioxol-5-yl-4-pyridin-2-yl-1H-imidazol-2-yl)benzamide] results in increased expression of OMA1 mRNA (PMID 27188386)
- [NOG protein co-treated with entinostat co-treated with dorsomorphin co-treated with 4-(5-benzo(1,3)dioxol-5-yl-4-pyridin-2-yl-1H-imidazol-2-yl)benzamide] results in increased expression of ONECUT2 mRNA (PMID 27188386)
- [NOG protein co-treated with entinostat co-treated with dorsomorphin co-treated with 4-(5-benzo(1,3)dioxol-5-yl-4-pyridin-2-yl-1H-imidazol-2-yl)benzamide] results in increased expression of OPCML mRNA (PMID 27188386)
- [NOG protein co-treated with entinostat co-treated with dorsomorphin co-treated with 4-(5-benzo(1,3)dioxol-5-yl-4-pyridin-2-yl-1H-imidazol-2-yl)benzamide] results in increased expression of OSBPL10 mRNA (PMID 27188386)
- [NOG protein co-treated with entinostat co-treated with dorsomorphin co-treated with 4-(5-benzo(1,3)dioxol-5-yl-4-pyridin-2-yl-1H-imidazol-2-yl)benzamide] results in increased expression of P2RX5 mRNA (PMID 27188386)
- [NOG protein co-treated with entinostat co-treated with dorsomorphin co-treated with 4-(5-benzo(1,3)dioxol-5-yl-4-pyridin-2-yl-1H-imidazol-2-yl)benzamide] results in increased expression of P3H2 mRNA (PMID 27188386)
- [NOG protein co-treated with entinostat co-treated with dorsomorphin co-treated with 4-(5-benzo(1,3)dioxol-5-yl-4-pyridin-2-yl-1H-imidazol-2-yl)benzamide] results in increased expression of P4HA2 mRNA (PMID 27188386)
- [NOG protein co-treated with entinostat co-treated with dorsomorphin co-treated with 4-(5-benzo(1,3)dioxol-5-yl-4-pyridin-2-yl-1H-imidazol-2-yl)benzamide] results in increased expression of PACSIN3 mRNA (PMID 27188386)
- [NOG protein co-treated with entinostat co-treated with dorsomorphin co-treated with 4-(5-benzo(1,3)dioxol-5-yl-4-pyridin-2-yl-1H-imidazol-2-yl)benzamide] results in increased expression of PAGE4 mRNA (PMID 27188386)
- [NOG protein co-treated with entinostat co-treated with dorsomorphin co-treated with 4-(5-benzo(1,3)dioxol-5-yl-4-pyridin-2-yl-1H-imidazol-2-yl)benzamide] results in increased expression of PAH mRNA (PMID 27188386)
- [NOG protein co-treated with entinostat co-treated with dorsomorphin co-treated with 4-(5-benzo(1,3)dioxol-5-yl-4-pyridin-2-yl-1H-imidazol-2-yl)benzamide] results in increased expression of PAK6 mRNA (PMID 27188386)
- [NOG protein co-treated with entinostat co-treated with dorsomorphin co-treated with 4-(5-benzo(1,3)dioxol-5-yl-4-pyridin-2-yl-1H-imidazol-2-yl)benzamide] results in increased expression of PALM3 mRNA (PMID 27188386)
- [NOG protein co-treated with entinostat co-treated with dorsomorphin co-treated with 4-(5-benzo(1,3)dioxol-5-yl-4-pyridin-2-yl-1H-imidazol-2-yl)benzamide] results in increased expression of PAPPA mRNA (PMID 27188386)
- [NOG protein co-treated with entinostat co-treated with dorsomorphin co-treated with 4-(5-benzo(1,3)dioxol-5-yl-4-pyridin-2-yl-1H-imidazol-2-yl)benzamide] results in increased expression of PAQR5 mRNA (PMID 27188386)
- [NOG protein co-treated with entinostat co-treated with dorsomorphin co-treated with 4-(5-benzo(1,3)dioxol-5-yl-4-pyridin-2-yl-1H-imidazol-2-yl)benzamide] results in increased expression of PARP12 mRNA (PMID 27188386)
- [NOG protein co-treated with entinostat co-treated with dorsomorphin co-treated with 4-(5-benzo(1,3)dioxol-5-yl-4-pyridin-2-yl-1H-imidazol-2-yl)benzamide] results in increased expression of PAX2 mRNA (PMID 27188386)
- [NOG protein co-treated with entinostat co-treated with dorsomorphin co-treated with 4-(5-benzo(1,3)dioxol-5-yl-4-pyridin-2-yl-1H-imidazol-2-yl)benzamide] results in increased expression of PAX3 mRNA (PMID 27188386)
- [NOG protein co-treated with entinostat co-treated with dorsomorphin co-treated with 4-(5-benzo(1,3)dioxol-5-yl-4-pyridin-2-yl-1H-imidazol-2-yl)benzamide] results in increased expression of PAX5 mRNA (PMID 27188386)
- [NOG protein co-treated with entinostat co-treated with dorsomorphin co-treated with 4-(5-benzo(1,3)dioxol-5-yl-4-pyridin-2-yl-1H-imidazol-2-yl)benzamide] results in increased expression of PCBD2 mRNA (PMID 27188386)
- [NOG protein co-treated with entinostat co-treated with dorsomorphin co-treated with 4-(5-benzo(1,3)dioxol-5-yl-4-pyridin-2-yl-1H-imidazol-2-yl)benzamide] results in increased expression of PCDH10 mRNA (PMID 27188386)
- [NOG protein co-treated with entinostat co-treated with dorsomorphin co-treated with 4-(5-benzo(1,3)dioxol-5-yl-4-pyridin-2-yl-1H-imidazol-2-yl)benzamide] results in increased expression of PCDH20 mRNA (PMID 27188386)
- [NOG protein co-treated with entinostat co-treated with dorsomorphin co-treated with 4-(5-benzo(1,3)dioxol-5-yl-4-pyridin-2-yl-1H-imidazol-2-yl)benzamide] results in increased expression of PCDH8 mRNA (PMID 27188386)
- [NOG protein co-treated with entinostat co-treated with dorsomorphin co-treated with 4-(5-benzo(1,3)dioxol-5-yl-4-pyridin-2-yl-1H-imidazol-2-yl)benzamide] results in increased expression of PCOLCE mRNA (PMID 27188386)
- [NOG protein co-treated with entinostat co-treated with dorsomorphin co-treated with 4-(5-benzo(1,3)dioxol-5-yl-4-pyridin-2-yl-1H-imidazol-2-yl)benzamide] results in increased expression of PDE3A mRNA (PMID 27188386)
- [NOG protein co-treated with entinostat co-treated with dorsomorphin co-treated with 4-(5-benzo(1,3)dioxol-5-yl-4-pyridin-2-yl-1H-imidazol-2-yl)benzamide] results in increased expression of PDE4A mRNA (PMID 27188386)
- [NOG protein co-treated with entinostat co-treated with dorsomorphin co-treated with 4-(5-benzo(1,3)dioxol-5-yl-4-pyridin-2-yl-1H-imidazol-2-yl)benzamide] results in increased expression of PDE8A mRNA (PMID 27188386)
- [NOG protein co-treated with entinostat co-treated with dorsomorphin co-treated with 4-(5-benzo(1,3)dioxol-5-yl-4-pyridin-2-yl-1H-imidazol-2-yl)benzamide] results in increased expression of PDGFA mRNA (PMID 27188386)
- [NOG protein co-treated with entinostat co-treated with dorsomorphin co-treated with 4-(5-benzo(1,3)dioxol-5-yl-4-pyridin-2-yl-1H-imidazol-2-yl)benzamide] results in increased expression of PDIA5 mRNA (PMID 27188386)
- [NOG protein co-treated with entinostat co-treated with dorsomorphin co-treated with 4-(5-benzo(1,3)dioxol-5-yl-4-pyridin-2-yl-1H-imidazol-2-yl)benzamide] results in increased expression of PDLIM1 mRNA (PMID 27188386)
- [NOG protein co-treated with entinostat co-treated with dorsomorphin co-treated with 4-(5-benzo(1,3)dioxol-5-yl-4-pyridin-2-yl-1H-imidazol-2-yl)benzamide] results in increased expression of PDLIM3 mRNA (PMID 27188386)
- [NOG protein co-treated with entinostat co-treated with dorsomorphin co-treated with 4-(5-benzo(1,3)dioxol-5-yl-4-pyridin-2-yl-1H-imidazol-2-yl)benzamide] results in increased expression of PDPN mRNA (PMID 27188386)
- [NOG protein co-treated with entinostat co-treated with dorsomorphin co-treated with 4-(5-benzo(1,3)dioxol-5-yl-4-pyridin-2-yl-1H-imidazol-2-yl)benzamide] results in increased expression of PDYN mRNA (PMID 27188386)
- [NOG protein co-treated with entinostat co-treated with dorsomorphin co-treated with 4-(5-benzo(1,3)dioxol-5-yl-4-pyridin-2-yl-1H-imidazol-2-yl)benzamide] results in increased expression of PELO mRNA (PMID 27188386)
- [NOG protein co-treated with entinostat co-treated with dorsomorphin co-treated with 4-(5-benzo(1,3)dioxol-5-yl-4-pyridin-2-yl-1H-imidazol-2-yl)benzamide] results in increased expression of PER1 mRNA (PMID 27188386)
- [NOG protein co-treated with entinostat co-treated with dorsomorphin co-treated with 4-(5-benzo(1,3)dioxol-5-yl-4-pyridin-2-yl-1H-imidazol-2-yl)benzamide] results in increased expression of PFKP mRNA (PMID 27188386)
- [NOG protein co-treated with entinostat co-treated with dorsomorphin co-treated with 4-(5-benzo(1,3)dioxol-5-yl-4-pyridin-2-yl-1H-imidazol-2-yl)benzamide] results in increased expression of PGCKA1 mRNA (PMID 27188386)
- [NOG protein co-treated with entinostat co-treated with dorsomorphin co-treated with 4-(5-benzo(1,3)dioxol-5-yl-4-pyridin-2-yl-1H-imidazol-2-yl)benzamide] results in increased expression of PGF mRNA (PMID 27188386)
- [NOG protein co-treated with entinostat co-treated with dorsomorphin co-treated with 4-(5-benzo(1,3)dioxol-5-yl-4-pyridin-2-yl-1H-imidazol-2-yl)benzamide] results in increased expression of PGM1 mRNA (PMID 27188386)
- [NOG protein co-treated with entinostat co-treated with dorsomorphin co-treated with 4-(5-benzo(1,3)dioxol-5-yl-4-pyridin-2-yl-1H-imidazol-2-yl)benzamide] results in increased expression of PHC1 mRNA (PMID 27188386)
- [NOG protein co-treated with entinostat co-treated with dorsomorphin co-treated with 4-(5-benzo(1,3)dioxol-5-yl-4-pyridin-2-yl-1H-imidazol-2-yl)benzamide] results in increased expression of PHLDA1 mRNA (PMID 27188386)
- [NOG protein co-treated with entinostat co-treated with dorsomorphin co-treated with 4-(5-benzo(1,3)dioxol-5-yl-4-pyridin-2-yl-1H-imidazol-2-yl)benzamide] results in increased expression of PHLDA2 mRNA (PMID 27188386)
- [NOG protein co-treated with entinostat co-treated with dorsomorphin co-treated with 4-(5-benzo(1,3)dioxol-5-yl-4-pyridin-2-yl-1H-imidazol-2-yl)benzamide] results in increased expression of PID1 mRNA (PMID 27188386)
- [NOG protein co-treated with entinostat co-treated with dorsomorphin co-treated with 4-(5-benzo(1,3)dioxol-5-yl-4-pyridin-2-yl-1H-imidazol-2-yl)benzamide] results in increased expression of PIK3CB mRNA (PMID 27188386)
- [NOG protein co-treated with entinostat co-treated with dorsomorphin co-treated with 4-(5-benzo(1,3)dioxol-5-yl-4-pyridin-2-yl-1H-imidazol-2-yl)benzamide] results in increased expression of PIM1 mRNA (PMID 27188386)
- [NOG protein co-treated with entinostat co-treated with dorsomorphin co-treated with 4-(5-benzo(1,3)dioxol-5-yl-4-pyridin-2-yl-1H-imidazol-2-yl)benzamide] results in increased expression of PIM2 mRNA (PMID 27188386)
- [NOG protein co-treated with entinostat co-treated with dorsomorphin co-treated with 4-(5-benzo(1,3)dioxol-5-yl-4-pyridin-2-yl-1H-imidazol-2-yl)benzamide] results in increased expression of PIPOX mRNA (PMID 27188386)
- [NOG protein co-treated with entinostat co-treated with dorsomorphin co-treated with 4-(5-benzo(1,3)dioxol-5-yl-4-pyridin-2-yl-1H-imidazol-2-yl)benzamide] results in increased expression of PKDCC mRNA (PMID 27188386)
- [NOG protein co-treated with entinostat co-treated with dorsomorphin co-treated with 4-(5-benzo(1,3)dioxol-5-yl-4-pyridin-2-yl-1H-imidazol-2-yl)benzamide] results in increased expression of PLA2G12A mRNA (PMID 27188386)
- [NOG protein co-treated with entinostat co-treated with dorsomorphin co-treated with 4-(5-benzo(1,3)dioxol-5-yl-4-pyridin-2-yl-1H-imidazol-2-yl)benzamide] results in increased expression of PLA2G2A mRNA (PMID 27188386)
- [NOG protein co-treated with entinostat co-treated with dorsomorphin co-treated with 4-(5-benzo(1,3)dioxol-5-yl-4-pyridin-2-yl-1H-imidazol-2-yl)benzamide] results in increased expression of PLA2G3 mRNA (PMID 27188386)
- [NOG protein co-treated with entinostat co-treated with dorsomorphin co-treated with 4-(5-benzo(1,3)dioxol-5-yl-4-pyridin-2-yl-1H-imidazol-2-yl)benzamide] results in increased expression of PLA2G4A mRNA (PMID 27188386)
- [NOG protein co-treated with entinostat co-treated with dorsomorphin co-treated with 4-(5-benzo(1,3)dioxol-5-yl-4-pyridin-2-yl-1H-imidazol-2-yl)benzamide] results in increased expression of PLA2G7 mRNA (PMID 27188386)
- [NOG protein co-treated with entinostat co-treated with dorsomorphin co-treated with 4-(5-benzo(1,3)dioxol-5-yl-4-pyridin-2-yl-1H-imidazol-2-yl)benzamide] results in increased expression of PLAAT3 mRNA (PMID 27188386)
- [NOG protein co-treated with entinostat co-treated with dorsomorphin co-treated with 4-(5-benzo(1,3)dioxol-5-yl-4-pyridin-2-yl-1H-imidazol-2-yl)benzamide] results in increased expression of PLAAT5 mRNA (PMID 27188386)
- [NOG protein co-treated with entinostat co-treated with dorsomorphin co-treated with 4-(5-benzo(1,3)dioxol-5-yl-4-pyridin-2-yl-1H-imidazol-2-yl)benzamide] results in increased expression of PLAC1 mRNA (PMID 27188386)
- [NOG protein co-treated with entinostat co-treated with dorsomorphin co-treated with 4-(5-benzo(1,3)dioxol-5-yl-4-pyridin-2-yl-1H-imidazol-2-yl)benzamide] results in increased expression of PLBD1 mRNA (PMID 27188386)
- [NOG protein co-treated with entinostat co-treated with dorsomorphin co-treated with 4-(5-benzo(1,3)dioxol-5-yl-4-pyridin-2-yl-1H-imidazol-2-yl)benzamide] results in increased expression of PLEKHA2 mRNA (PMID 27188386)
- [NOG protein co-treated with entinostat co-treated with dorsomorphin co-treated with 4-(5-benzo(1,3)dioxol-5-yl-4-pyridin-2-yl-1H-imidazol-2-yl)benzamide] results in increased expression of PLOD2 mRNA (PMID 27188386)
- [NOG protein co-treated with entinostat co-treated with dorsomorphin co-treated with 4-(5-benzo(1,3)dioxol-5-yl-4-pyridin-2-yl-1H-imidazol-2-yl)benzamide] results in increased expression of PLP2 mRNA (PMID 27188386)
- [NOG protein co-treated with entinostat co-treated with dorsomorphin co-treated with 4-(5-benzo(1,3)dioxol-5-yl-4-pyridin-2-yl-1H-imidazol-2-yl)benzamide] results in increased expression of PLPP2 mRNA (PMID 27188386)
- [NOG protein co-treated with entinostat co-treated with dorsomorphin co-treated with 4-(5-benzo(1,3)dioxol-5-yl-4-pyridin-2-yl-1H-imidazol-2-yl)benzamide] results in increased expression of PLPPR5 mRNA (PMID 27188386)
- [NOG protein co-treated with entinostat co-treated with dorsomorphin co-treated with 4-(5-benzo(1,3)dioxol-5-yl-4-pyridin-2-yl-1H-imidazol-2-yl)benzamide] results in increased expression of PLS1 mRNA (PMID 27188386)
- [NOG protein co-treated with entinostat co-treated with dorsomorphin co-treated with 4-(5-benzo(1,3)dioxol-5-yl-4-pyridin-2-yl-1H-imidazol-2-yl)benzamide] results in increased expression of PLS3 mRNA (PMID 27188386)
- [NOG protein co-treated with entinostat co-treated with dorsomorphin co-treated with 4-(5-benzo(1,3)dioxol-5-yl-4-pyridin-2-yl-1H-imidazol-2-yl)benzamide] results in increased expression of PLSCR1 mRNA (PMID 27188386)
- [NOG protein co-treated with entinostat co-treated with dorsomorphin co-treated with 4-(5-benzo(1,3)dioxol-5-yl-4-pyridin-2-yl-1H-imidazol-2-yl)benzamide] results in increased expression of PLTP mRNA (PMID 27188386)
- [NOG protein co-treated with entinostat co-treated with dorsomorphin co-treated with 4-(5-benzo(1,3)dioxol-5-yl-4-pyridin-2-yl-1H-imidazol-2-yl)benzamide] results in increased expression of PLXDC1 mRNA (PMID 27188386)
- [NOG protein co-treated with entinostat co-treated with dorsomorphin co-treated with 4-(5-benzo(1,3)dioxol-5-yl-4-pyridin-2-yl-1H-imidazol-2-yl)benzamide] results in increased expression of PMAIP1 mRNA (PMID 27188386)
- [NOG protein co-treated with entinostat co-treated with dorsomorphin co-treated with 4-(5-benzo(1,3)dioxol-5-yl-4-pyridin-2-yl-1H-imidazol-2-yl)benzamide] results in increased expression of PMEPA1 mRNA (PMID 27188386)
- [NOG protein co-treated with entinostat co-treated with dorsomorphin co-treated with 4-(5-benzo(1,3)dioxol-5-yl-4-pyridin-2-yl-1H-imidazol-2-yl)benzamide] results in increased expression of PMM2 mRNA (PMID 27188386)
- [NOG protein co-treated with entinostat co-treated with dorsomorphin co-treated with 4-(5-benzo(1,3)dioxol-5-yl-4-pyridin-2-yl-1H-imidazol-2-yl)benzamide] results in increased expression of PNPLA3 mRNA (PMID 27188386)
- [NOG protein co-treated with entinostat co-treated with dorsomorphin co-treated with 4-(5-benzo(1,3)dioxol-5-yl-4-pyridin-2-yl-1H-imidazol-2-yl)benzamide] results in increased expression of PODXL mRNA (PMID 27188386)
- [NOG protein co-treated with entinostat co-treated with dorsomorphin co-treated with 4-(5-benzo(1,3)dioxol-5-yl-4-pyridin-2-yl-1H-imidazol-2-yl)benzamide] results in increased expression of POLR3G mRNA (PMID 27188386)
- [NOG protein co-treated with entinostat co-treated with dorsomorphin co-treated with 4-(5-benzo(1,3)dioxol-5-yl-4-pyridin-2-yl-1H-imidazol-2-yl)benzamide] results in increased expression of POSTN mRNA (PMID 27188386)
- [NOG protein co-treated with entinostat co-treated with dorsomorphin co-treated with 4-(5-benzo(1,3)dioxol-5-yl-4-pyridin-2-yl-1H-imidazol-2-yl)benzamide] results in increased expression of POU2F3 mRNA (PMID 27188386)
- [NOG protein co-treated with entinostat co-treated with dorsomorphin co-treated with 4-(5-benzo(1,3)dioxol-5-yl-4-pyridin-2-yl-1H-imidazol-2-yl)benzamide] results in increased expression of POU5F1B mRNA (PMID 27188386)
- [NOG protein co-treated with entinostat co-treated with dorsomorphin co-treated with 4-(5-benzo(1,3)dioxol-5-yl-4-pyridin-2-yl-1H-imidazol-2-yl)benzamide] results in increased expression of POU5F1P3 mRNA (PMID 27188386)
- [NOG protein co-treated with entinostat co-treated with dorsomorphin co-treated with 4-(5-benzo(1,3)dioxol-5-yl-4-pyridin-2-yl-1H-imidazol-2-yl)benzamide] results in increased expression of POU5F1P4 mRNA (PMID 27188386)
- [NOG protein co-treated with entinostat co-treated with dorsomorphin co-treated with 4-(5-benzo(1,3)dioxol-5-yl-4-pyridin-2-yl-1H-imidazol-2-yl)benzamide] results in increased expression of PPAP2A mRNA (PMID 27188386)
- [NOG protein co-treated with entinostat co-treated with dorsomorphin co-treated with 4-(5-benzo(1,3)dioxol-5-yl-4-pyridin-2-yl-1H-imidazol-2-yl)benzamide] results in increased expression of PPARA mRNA (PMID 27188386)
- [NOG protein co-treated with entinostat co-treated with dorsomorphin co-treated with 4-(5-benzo(1,3)dioxol-5-yl-4-pyridin-2-yl-1H-imidazol-2-yl)benzamide] results in increased expression of PPARGC1B mRNA (PMID 27188386)
- [NOG protein co-treated with entinostat co-treated with dorsomorphin co-treated with 4-(5-benzo(1,3)dioxol-5-yl-4-pyridin-2-yl-1H-imidazol-2-yl)benzamide] results in increased expression of PPIC mRNA (PMID 27188386)
- [NOG protein co-treated with entinostat co-treated with dorsomorphin co-treated with 4-(5-benzo(1,3)dioxol-5-yl-4-pyridin-2-yl-1H-imidazol-2-yl)benzamide] results in increased expression of PPL mRNA (PMID 27188386)
- [NOG protein co-treated with entinostat co-treated with dorsomorphin co-treated with 4-(5-benzo(1,3)dioxol-5-yl-4-pyridin-2-yl-1H-imidazol-2-yl)benzamide] results in increased expression of PPM1H mRNA (PMID 27188386)
- [NOG protein co-treated with entinostat co-treated with dorsomorphin co-treated with 4-(5-benzo(1,3)dioxol-5-yl-4-pyridin-2-yl-1H-imidazol-2-yl)benzamide] results in increased expression of PPM1J mRNA (PMID 27188386)
- [NOG protein co-treated with entinostat co-treated with dorsomorphin co-treated with 4-(5-benzo(1,3)dioxol-5-yl-4-pyridin-2-yl-1H-imidazol-2-yl)benzamide] results in increased expression of PPM1K mRNA (PMID 27188386)
- [NOG protein co-treated with entinostat co-treated with dorsomorphin co-treated with 4-(5-benzo(1,3)dioxol-5-yl-4-pyridin-2-yl-1H-imidazol-2-yl)benzamide] results in increased expression of PPP1R14A mRNA (PMID 27188386)
- [NOG protein co-treated with entinostat co-treated with dorsomorphin co-treated with 4-(5-benzo(1,3)dioxol-5-yl-4-pyridin-2-yl-1H-imidazol-2-yl)benzamide] results in increased expression of PPP1R1A mRNA (PMID 27188386)
- [NOG protein co-treated with entinostat co-treated with dorsomorphin co-treated with 4-(5-benzo(1,3)dioxol-5-yl-4-pyridin-2-yl-1H-imidazol-2-yl)benzamide] results in increased expression of PPP1R1B mRNA (PMID 27188386)
- [NOG protein co-treated with entinostat co-treated with dorsomorphin co-treated with 4-(5-benzo(1,3)dioxol-5-yl-4-pyridin-2-yl-1H-imidazol-2-yl)benzamide] results in increased expression of PPP1R3B mRNA (PMID 27188386)
- [NOG protein co-treated with entinostat co-treated with dorsomorphin co-treated with 4-(5-benzo(1,3)dioxol-5-yl-4-pyridin-2-yl-1H-imidazol-2-yl)benzamide] results in increased expression of PPP1R3D mRNA (PMID 27188386)
- [NOG protein co-treated with entinostat co-treated with dorsomorphin co-treated with 4-(5-benzo(1,3)dioxol-5-yl-4-pyridin-2-yl-1H-imidazol-2-yl)benzamide] results in increased expression of PPP2R2C mRNA (PMID 27188386)
- [NOG protein co-treated with entinostat co-treated with dorsomorphin co-treated with 4-(5-benzo(1,3)dioxol-5-yl-4-pyridin-2-yl-1H-imidazol-2-yl)benzamide] results in increased expression of PRDM14 mRNA (PMID 27188386)
- [NOG protein co-treated with entinostat co-treated with dorsomorphin co-treated with 4-(5-benzo(1,3)dioxol-5-yl-4-pyridin-2-yl-1H-imidazol-2-yl)benzamide] results in increased expression of PRKAG2-AS1 mRNA (PMID 27188386)
- [NOG protein co-treated with entinostat co-treated with dorsomorphin co-treated with 4-(5-benzo(1,3)dioxol-5-yl-4-pyridin-2-yl-1H-imidazol-2-yl)benzamide] results in increased expression of PRKCA mRNA (PMID 27188386)
- [NOG protein co-treated with entinostat co-treated with dorsomorphin co-treated with 4-(5-benzo(1,3)dioxol-5-yl-4-pyridin-2-yl-1H-imidazol-2-yl)benzamide] results in increased expression of PRKCB mRNA (PMID 27188386)
- [NOG protein co-treated with entinostat co-treated with dorsomorphin co-treated with 4-(5-benzo(1,3)dioxol-5-yl-4-pyridin-2-yl-1H-imidazol-2-yl)benzamide] results in increased expression of PRKCH mRNA (PMID 27188386)
- [NOG protein co-treated with entinostat co-treated with dorsomorphin co-treated with 4-(5-benzo(1,3)dioxol-5-yl-4-pyridin-2-yl-1H-imidazol-2-yl)benzamide] results in increased expression of PRNP mRNA (PMID 27188386)
- [NOG protein co-treated with entinostat co-treated with dorsomorphin co-treated with 4-(5-benzo(1,3)dioxol-5-yl-4-pyridin-2-yl-1H-imidazol-2-yl)benzamide] results in increased expression of PROCR mRNA (PMID 27188386)
- [NOG protein co-treated with entinostat co-treated with dorsomorphin co-treated with 4-(5-benzo(1,3)dioxol-5-yl-4-pyridin-2-yl-1H-imidazol-2-yl)benzamide] results in increased expression of PRODH mRNA (PMID 27188386)
- [NOG protein co-treated with entinostat co-treated with dorsomorphin co-treated with 4-(5-benzo(1,3)dioxol-5-yl-4-pyridin-2-yl-1H-imidazol-2-yl)benzamide] results in increased expression of PROSER2 mRNA (PMID 27188386)
- [NOG protein co-treated with entinostat co-treated with dorsomorphin co-treated with 4-(5-benzo(1,3)dioxol-5-yl-4-pyridin-2-yl-1H-imidazol-2-yl)benzamide] results in increased expression of PRR15 mRNA (PMID 27188386)
- [NOG protein co-treated with entinostat co-treated with dorsomorphin co-treated with 4-(5-benzo(1,3)dioxol-5-yl-4-pyridin-2-yl-1H-imidazol-2-yl)benzamide] results in increased expression of PRR16 mRNA (PMID 27188386)
- [NOG protein co-treated with entinostat co-treated with dorsomorphin co-treated with 4-(5-benzo(1,3)dioxol-5-yl-4-pyridin-2-yl-1H-imidazol-2-yl)benzamide] results in increased expression of PRRG1 mRNA (PMID 27188386)
- [NOG protein co-treated with entinostat co-treated with dorsomorphin co-treated with 4-(5-benzo(1,3)dioxol-5-yl-4-pyridin-2-yl-1H-imidazol-2-yl)benzamide] results in increased expression of PRRG4 mRNA (PMID 27188386)
- [NOG protein co-treated with entinostat co-treated with dorsomorphin co-treated with 4-(5-benzo(1,3)dioxol-5-yl-4-pyridin-2-yl-1H-imidazol-2-yl)benzamide] results in increased expression of PRRX1 mRNA (PMID 27188386)
- [NOG protein co-treated with entinostat co-treated with dorsomorphin co-treated with 4-(5-benzo(1,3)dioxol-5-yl-4-pyridin-2-yl-1H-imidazol-2-yl)benzamide] results in increased expression of PRSS12 mRNA (PMID 27188386)
- [NOG protein co-treated with entinostat co-treated with dorsomorphin co-treated with 4-(5-benzo(1,3)dioxol-5-yl-4-pyridin-2-yl-1H-imidazol-2-yl)benzamide] results in increased expression of PRSS8 mRNA (PMID 27188386)
- [NOG protein co-treated with entinostat co-treated with dorsomorphin co-treated with 4-(5-benzo(1,3)dioxol-5-yl-4-pyridin-2-yl-1H-imidazol-2-yl)benzamide] results in increased expression of PTCHD1 mRNA (PMID 27188386)
- [NOG protein co-treated with entinostat co-treated with dorsomorphin co-treated with 4-(5-benzo(1,3)dioxol-5-yl-4-pyridin-2-yl-1H-imidazol-2-yl)benzamide] results in increased expression of PXDC1 mRNA (PMID 27188386)
- [NOG protein co-treated with entinostat co-treated with dorsomorphin co-treated with 4-(5-benzo(1,3)dioxol-5-yl-4-pyridin-2-yl-1H-imidazol-2-yl)benzamide] results in increased expression of PYCARD mRNA (PMID 27188386)
- [NOG protein co-treated with entinostat co-treated with dorsomorphin co-treated with 4-(5-benzo(1,3)dioxol-5-yl-4-pyridin-2-yl-1H-imidazol-2-yl)benzamide] results in increased expression of PYY mRNA (PMID 27188386)
- [NOG protein co-treated with entinostat co-treated with dorsomorphin co-treated with 4-(5-benzo(1,3)dioxol-5-yl-4-pyridin-2-yl-1H-imidazol-2-yl)benzamide] results in increased expression of RAB11FIP4 mRNA (PMID 27188386)
- [NOG protein co-treated with entinostat co-treated with dorsomorphin co-treated with 4-(5-benzo(1,3)dioxol-5-yl-4-pyridin-2-yl-1H-imidazol-2-yl)benzamide] results in increased expression of RAB17 mRNA (PMID 27188386)
- [NOG protein co-treated with entinostat co-treated with dorsomorphin co-treated with 4-(5-benzo(1,3)dioxol-5-yl-4-pyridin-2-yl-1H-imidazol-2-yl)benzamide] results in increased expression of RAB20 mRNA (PMID 27188386)
- [NOG protein co-treated with entinostat co-treated with dorsomorphin co-treated with 4-(5-benzo(1,3)dioxol-5-yl-4-pyridin-2-yl-1H-imidazol-2-yl)benzamide] results in increased expression of RAB29 mRNA (PMID 27188386)
- [NOG protein co-treated with entinostat co-treated with dorsomorphin co-treated with 4-(5-benzo(1,3)dioxol-5-yl-4-pyridin-2-yl-1H-imidazol-2-yl)benzamide] results in increased expression of RAB31 mRNA (PMID 27188386)
- [NOG protein co-treated with entinostat co-treated with dorsomorphin co-treated with 4-(5-benzo(1,3)dioxol-5-yl-4-pyridin-2-yl-1H-imidazol-2-yl)benzamide] results in increased expression of RAB3A mRNA (PMID 27188386)
- [NOG protein co-treated with entinostat co-treated with dorsomorphin co-treated with 4-(5-benzo(1,3)dioxol-5-yl-4-pyridin-2-yl-1H-imidazol-2-yl)benzamide] results in increased expression of RABGAP1L mRNA (PMID 27188386)
- [NOG protein co-treated with entinostat co-treated with dorsomorphin co-treated with 4-(5-benzo(1,3)dioxol-5-yl-4-pyridin-2-yl-1H-imidazol-2-yl)benzamide] results in increased expression of RAC2 mRNA (PMID 27188386)
- [NOG protein co-treated with entinostat co-treated with dorsomorphin co-treated with 4-(5-benzo(1,3)dioxol-5-yl-4-pyridin-2-yl-1H-imidazol-2-yl)benzamide] results in increased expression of RAP1GAP2 mRNA (PMID 27188386)
- [NOG protein co-treated with entinostat co-treated with dorsomorphin co-treated with 4-(5-benzo(1,3)dioxol-5-yl-4-pyridin-2-yl-1H-imidazol-2-yl)benzamide] results in increased expression of RARB mRNA (PMID 27188386)
- [NOG protein co-treated with entinostat co-treated with dorsomorphin co-treated with 4-(5-benzo(1,3)dioxol-5-yl-4-pyridin-2-yl-1H-imidazol-2-yl)benzamide] results in increased expression of RARRES2 mRNA (PMID 27188386)
- [NOG protein co-treated with entinostat co-treated with dorsomorphin co-treated with 4-(5-benzo(1,3)dioxol-5-yl-4-pyridin-2-yl-1H-imidazol-2-yl)benzamide] results in increased expression of RASEF mRNA (PMID 27188386)
